MNXR130497: reaction in the MetaNetX namespace

Reaction: pool = ((STAT1_activated)(STAT1_activated)) + mRNA
Not balanced or not checked.
Compounds:
- pool (MNXM162314; sabiorkM:26534)
- ((STAT1_activated)(STAT1_activated)) (MNXM163007; sabiorkM:26522)
- mRNA (MNXM61508; chebi:33699)

The same reaction in each source database:
- SABIO-RK 11425: pool = ((STAT1_activated)(STAT1_activated)) + mRNA
